4H-thieno(3,2-b)pyrrole-5-carboxylic acid
Rattus norvegicus, Comparative Toxicogenomics Database, MeSH C539256

4H-thieno(3,2-b)pyrrole-5-carboxylic acid results in decreased activity of protein:
- Dao (PMID 20952482)
